3 reactions in ModelSEED biochemistry, ordered through shared intermediates.

1. Acetyl-CoA + 3 H+ + 5 Malonyl-CoA <=> O2 + 6 CoA + 6 CO2 + 1,8-Dihydroxy-3-methylnaphthalene
  RXN-10796.c, rxn21129
2. 1,8-Dihydroxy-3-methylnaphthalene => Plumbagin
  RXN-10797.c, rxn21130
3. 3 NADPH + O2 + Acetyl-CoA + 8 H+ + 5 Malonyl-CoA => 4 H2O + 3 NADP + 6 CoA + 6 CO2 + 1,8-Dihydroxy-3-methylnaphthalene
  unnamed reaction, rxn41470

These steps belong to the MetaCyc pathway plumbagin biosynthesis.
Classes: Polyketide Biosynthesis; Secondary Metabolite Biosynthesis